Regulator: ritanserin
Type: chemical
Organism: Homo sapiens
Identifier: CHEBI:64195

Targets:
ritanserin (chemical) down-regulates the activity of HTR2B by chemical inhibition. PMID 9459568